RHEA:39391: (2E,17Z,20Z,23Z,26Z)-dotriacontapentaenoyl-CoA + NADPH + H(+) = (17Z,20Z,23Z,26Z)-dotriacontatetraenoyl-CoA + NADP(+)

Left side:
- (2E,17Z,20Z,23Z,26Z)-dotriacontapentaenoyl-CoA [(2E,17Z,20Z,23Z,26Z)-dotriacontapentaenoyl-CoA(4−)]: CHEBI:76434; formula C53H84N7O17P3S, charge -4; SMILES CCCCC/C=C\C/C=C\C/C=C\C/C=C\CCCCCCCCCCCCC/C=C/C(=O)SCCNC(=O)CCNC(=O)[C@H](O)C(C)(C)COP(=O)([O-])OP(=O)([O-])OC[C@H]1O[C@@H](n2cnc3c(N)ncnc32)[C@H](O)[C@@H]1OP(=O)([O-])[O-]
- NADPH [NADPH(4−)]: CHEBI:57783; formula C21H26N7O17P3, charge -4; SMILES NC(=O)C1=CN([C@@H]2O[C@H](COP(=O)([O-])OP(=O)([O-])OC[C@H]3O[C@@H](n4cnc5c(N)ncnc54)[C@H](OP(=O)([O-])[O-])[C@@H]3O)[C@@H](O)[C@H]2O)C=CC1
- H(+) [hydron]: CHEBI:15378; formula H, charge 1; SMILES [H+]
Right side:
- (17Z,20Z,23Z,26Z)-dotriacontatetraenoyl-CoA [(17Z,20Z,23Z,26Z)-dotriacontatetraenoyl-CoA(4−)]: CHEBI:74289; formula C53H86N7O17P3S, charge -4; SMILES CCCCC/C=C\C/C=C\C/C=C\C/C=C\CCCCCCCCCCCCCCCC(=O)SCCNC(=O)CCNC(=O)[C@H](O)C(C)(C)COP(=O)([O-])OP(=O)([O-])OC[C@H]1O[C@@H](n2cnc3c(N)ncnc32)[C@H](O)[C@@H]1OP(=O)([O-])[O-]
- NADP(+) [NADP(3−)]: CHEBI:58349; formula C21H25N7O17P3, charge -3; SMILES NC(=O)c1ccc[n+]([C@@H]2O[C@H](COP(=O)([O-])OP(=O)([O-])OC[C@H]3O[C@@H](n4cnc5c(N)ncnc54)[C@H](OP(=O)([O-])[O-])[C@@H]3O)[C@@H](O)[C@H]2O)c1
Reaction SMILES (left to right): CCCCC/C=C\C/C=C\C/C=C\C/C=C\CCCCCCCCCCCCC/C=C/C(=O)SCCNC(=O)CCNC(=O)[C@H](O)C(C)(C)COP(=O)([O-])OP(=O)([O-])OC[C@H]1O[C@@H](N2C=NC3=C2N=CN=C3N)[C@H](O)[C@@H]1OP(=O)([O-])[O-].NC(=O)C1=CN([C@@H]2O[C@H](COP(=O)([O-])OP(=O)([O-])OC[C@H]3O[C@@H](N4C=NC5=C4N=CN=C5N)[C@H](OP(=O)([O-])[O-])[C@@H]3O)[C@@H](O)[C@H]2O)C=CC1.[H+]>>CCCCC/C=C\C/C=C\C/C=C\C/C=C\CCCCCCCCCCCCCCCC(=O)SCCNC(=O)CCNC(=O)[C@H](O)C(C)(C)COP(=O)([O-])OP(=O)([O-])OC[C@H]1O[C@@H](N2C=NC3=C2N=CN=C3N)[C@H](O)[C@@H]1OP(=O)([O-])[O-].NC(=O)C1=CC=C[N+]([C@@H]2O[C@H](COP(=O)([O-])OP(=O)([O-])OC[C@H]3O[C@@H](N4C=NC5=C4N=CN=C5N)[C@H](OP(=O)([O-])[O-])[C@@H]3O)[C@@H](O)[C@H]2O)=C1
Status: approved, chemically balanced.
Gene Ontology function: GO:0019166 trans-2-enoyl-CoA reductase (NADPH) activity
Specific form of: a very-long-chain 2,3-saturated fatty acyl-CoA + NADP(+) = a very-long-chain (2E)-enoyl-CoA + NADPH + H(+) (RHEA:14473)

Literature: PMID:12482854
